MetaCyc pathway class: Nitrobenzoate Degradation

ModelSEED biochemistry holds 19 reactions in this class.

Broader classes: Nitroaromatic Compound Degradation; Aromatic Compound Degradation; Degradation/Utilization/Assimilation

Narrower classes: 2-Nitrobenzoate Degradation

Pathways whose reactions all fall in this class (5):
- 2-amino-3-carboxymuconate semialdehyde degradation to 2-hydroxypentadienoate (6 reactions)
- 2-nitrobenzoate degradation I (9 reactions)
- 2-nitrobenzoate degradation II (7 reactions)
- 4-nitrobenzoate degradation (4 reactions)
- anthranilate degradation I (aerobic) (3 reactions)